oleandomycin biosynthesis (MetaCyc pathway; reactions matched in BKMS-react)

- L-olivosyl-oleandolide 3-O-methyltransferase (EC 2.1.1.239): S-adenosyl-L-methionine + L-olivosyl-oleandolide = S-adenosyl-L-homocysteine + L-oleandrosyl-oleandolide
   note: natural substrates
   ids: KEGG R06456; MetaCyc RXN-12802; BRENDA BR49875
-  (EC 2.4.1); no enzyme assigned: L-Oleandrosyl-oleandolide + dTDP-D-desosamine <=> Oleandomycin + dTDP
   note: desosaminyltransferase,OleGI; natural substrates
   ids: KEGG R06457; MetaCyc RXN-12803
- no enzyme assigned;  (EC 2.4.1): Oleandolide + dTDP-L-olivose <=> L-Olivosyl-oleandolide + dTDP
   note: glycosyltransferase,OleGII; natural substrates
   ids: KEGG R06455; MetaCyc RXN-12804
-  (EC 1.14.13): 8,8a-deoxyoleandolide + dioxygen = oleandolide + H2O
   note: natural substrates
   ids: MetaCyc RXN-12913
-  (EC 2.3.1): acetyl-CoA + (S)-methylmalonyl-CoA + NADPH + H+ = 8,8a-deoxyoleandolide + CO2 + coenzyme A + H2O + NADP+
   note: natural substrates
   ids: MetaCyc RXN-12914
Gene names in square brackets are Swiss-Prot proteins with that EC number.